MNXR199551: reaction in the MetaNetX namespace

Reaction: (1-deoxy-D-fructos-1-yl)amine (MNXM1409476) + 6-oxohexanoate (MNXM831) = (6E)-6-{[(3S,4R,5R)-3,4,5,6-tetrahydroxy-2-oxohexyl]imino}hexanoate (MNXM1559596) + H(+) (MNXM1) + H2O (WATER)
Mass and charge balanced.
Compounds:
- (1-deoxy-D-fructos-1-yl)amine (MNXM1409476; chebi:228165), C6H14NO5, charge 1, SMILES [NH3+]CC(=O)[C@@H](O)[C@H](O)[C@H](O)CO
- 6-oxohexanoate (MNXM831; chebi:18322), C6H9O3, charge -1, SMILES O=CCCCCC(=O)[O-]
- (6E)-6-{[(3S,4R,5R)-3,4,5,6-tetrahydroxy-2-oxohexyl]imino}hexanoate (MNXM1559596; metacycM:CPD-25255), C12H20NO7, charge -1, SMILES O=C([O-])CCCC/C=N/CC(=O)[C@@H](O)[C@H](O)[C@H](O)CO
- H(+) (MNXM1; mnx:PROTON), H, charge 1, SMILES [H+]
- H2O (WATER; mnx:WATER), H2O, charge 0, SMILES [H]O[H]

The same reaction in each source database:
- MetaCyc RXN-22801: (6E)-6-{[(3S,4R,5R)-3,4,5,6-tetrahydroxy-2-oxohexyl]imino}hexanoate + H2O + H+ => (1-deoxy-D-fructos-1-yl)amine + 6-oxohexanoate
